OptFlux repository model iVW583: Glycerolipid metabolism
Organism: an organism that the file does not name
18 reactions and 18 genes.

1. glycerol kinase (549), EC 2.7.1.30
   ATP + GL => ADP + GL3P  (cytoplasm)
   Genes: Contig1527.orf2

2. glycerol kinase (550), EC 2.7.1.30
   ATP + GL => ADP + GL3P  (cytoplasm)
   Genes: Contig1749.orf5

3. glycerol dehydrogenase (NADP+) (551), EC 1.1.1.2
   GL + NADP <=> NADPH + T3  (cytoplasm)
   Genes: Contig1705.orf2

4. glycerol dehydrogenase (NADP+) (552), EC 1.1.1.2
   GL + NADP <=> NADPH + T3  (cytoplasm)
   Genes: Contig1901.orf2

5. glyceraldehyde dehydrogenase (553), EC 1.2.1.3
   NAD + T3 => DGLYCERATE + NADH  (cytoplasm)
   Genes: Contig1493.orf3

6. glyceraldehyde dehydrogenase (554), EC 1.2.1.3
   NAD + T3 => DGLYCERATE + NADH  (cytoplasm)
   Genes: Contig1562.orf2

7. glyceraldehyde dehydrogenase (555), EC 1.2.1.3
   NAD + T3 => DGLYCERATE + NADH  (cytoplasm)
   Genes: Contig1569.orf2

8. glyceraldehyde dehydrogenase (556), EC 1.2.1.3
   NAD + T3 => DGLYCERATE + NADH  (cytoplasm)
   Genes: Contig1737.orf2

9. glyceraldehyde dehydrogenase (557), EC 1.2.1.3
   NAD + T3 => DGLYCERATE + NADH  (cytoplasm)
   Genes: Contig598.orf2

10. glyceraldehyde dehydrogenase (558), EC 1.2.1.3
   NAD + T3 => DGLYCERATE + NADH  (cytoplasm)
   Genes: Contig979.orf2

11. glyceraldehyde dehydrogenase (559), EC 1.2.1.3
   NAD + T3 => DGLYCERATE + NADH  (cytoplasm)
   Genes: Contig1582.orf4

12. glyceraldehyde dehydrogenase (560), EC 1.2.1.3
   NAD + T3 => DGLYCERATE + NADH  (cytoplasm)
   Genes: Contig1791.orf7

13. glyceraldehyde dehydrogenase (561), EC 1.2.1.3
   NAD + T3 => DGLYCERATE + NADH  (cytoplasm)
   Genes: Contig1819.orf2

14. glyceraldehyde dehydrogenase (562), EC 1.2.1.3
   NAD + T3 => DGLYCERATE + NADH  (cytoplasm)
   Genes: Contig1834.orf8

15. glyceraldehyde dehydrogenase (563), EC 1.2.1.3
   NAD + T3 => DGLYCERATE + NADH  (cytoplasm)
   Genes: Contig1888.orf3

16. glyceraldehyde dehydrogenase (564), EC 1.2.1.3
   NAD + T3 => DGLYCERATE + NADH  (cytoplasm)
   Genes: Contig1987.orf2

17. glyceraldehyde dehydrogenase (565), EC 1.2.1.3
   NAD + T3 => DGLYCERATE + NADH  (cytoplasm)
   Genes: Contig2055.orf1

18. glyceraldehyde dehydrogenase (566), EC 1.2.1.3
   NAD + T3 => DGLYCERATE + NADH  (cytoplasm)
   Genes: Contig2064.orf6